Organism: Methanosarcina mazei (strain ATCC BAA-159 / DSM 3647 / Goe1 / Go1 / JCM 11833 / OCM 88) (Methanosarcina frisia)

Member: Bifunctional protein FolD, gene folD (MM_0441), UniProt Q8PZQ1, EC 1.5.1.5, 3.5.4.9
  (6R)-5,10-methylene-5,6,7,8-tetrahydrofolate + NADP(+) = (6R)-5,10-methenyltetrahydrofolate + NADPH [RHEA:22812]
  (6R)-5,10-methenyltetrahydrofolate + H2O = (6R)-10-formyltetrahydrofolate + H(+) [RHEA:23700]
  Evidence for the pathway: by sequence model
Member: Serine hydroxymethyltransferase, gene glyA (MM_0442), UniProt Q8PZQ0, EC 2.1.2.1
  (6R)-5,10-methylene-5,6,7,8-tetrahydrofolate + glycine + H2O = (6S)-5,6,7,8-tetrahydrofolate + L-serine [RHEA:15481]
  Cofactors: pyridoxal 5'-phosphate
  Location: Cytoplasm
  Evidence for the pathway: by sequence model

Pathway: tetrahydrofolate interconversion (one-carbon metabolism) in Methanosarcina mazei (strain ATCC BAA-159 / DSM 3647 / Goe1 / Go1 / JCM 11833 / OCM 88) (Methanosarcina frisia).
